Chloroalkane and chloroalkene degradation in Corynebacterium tuberculostearicum
Subsystem of Corynebacterium tuberculostearicum strain DSM 44922 (BioModels MODEL2407310001), a genome-scale metabolic model of Corynebacterium tuberculostearicum. It holds 1 reaction and 2 genes.
The model assigns no subsystems; reactions are grouped by the KEGG pathway of their KEGG reaction, so a group may be only a fragment of its pathway.

1. Aldehyde dehydrogenase  formaldehyde  NAD (ALDD1), EC 1.2.1.46
   Formaldehyde + H2O + NAD+ -> Formate + 2 H+ + NADH  (cytosol)
   Genes: WP_040425022.1 or WP_179387306.1

Genes: WP_040425022.1, WP_179387306.1